Regulon: csoR regulon
Species: Corynebacterium glutamicum ATCC 13032
Database: Abasy Atlas
Regulator gene: cg0463

Repressed targets (6):
- copB (cg3281), cation-transporting ATPase transmembrane protein: strong evidence
- cg3282: strong evidence
- cg3280, hypothetical protein: strong evidence
- cg3411, copper chaperone: strong evidence
- csoR (cg0463), hypothetical protein: strong evidence
- cg0464, copper-transporting ATPase: strong evidence
